Organism: Homo sapiens
Modification: phosphorylation

Substrates and sites (the sources may list a subunit or partner of the modifying enzyme):
TP53: Ser15 [HPRD, PhosphoSite, REACH, RLIMS-P, Reactome, SIGNOR, phosphoELM; PMID 12914926, 16600182, 17712528]

Enzyme: TP53RK
Protein name: EKC/KEOPS complex subunit TP53RK